Pathway figure: Transforming growth factor beta (TGFB) and inflammation in cancer
Paper: Transforming growth factor beta (TGF-β) and inflammation in cancer. Brian Bierie, et al. Cytokine Growth Factor Rev. ;21(1):49-59. PMC2834863, F1
Text mining of the figure suggests these Homo sapiens genes: PLG, STRAP, SMAD7, SMURF1, RHO, CDC42, SKI, TRAF6, MAP3K1, DAXX
Text mining of the figure suggests these Mus musculus genes: Plg, Strap, Smad7, Smurf1, Smad2, Smad3, Smad5, Smad1, Rho, Cdc42, ras, Smad4, Ski, Traf6, Map3k1, Daxx

Caption: TGF-β can be liberated from latent complexes by αvβ6 integrin, calpain, cathepsin D, chymase, elastase, endoglycosidase F, kallikrein, matrix metalloproteinase 9 (MMP-9), neuraminidase, plasmin or thrombospondin 1. Once activated TGF-β is able to bind type II TGF-β receptor homo-dimers (TβRII) thereby permitting the efficient transactivation of type I TGF-β receptor homo-dimers (TβRI). As a result of receptor activation by TGF-β, downstream SMAD dependent and SMAD independent signaling is initiated. However, the level of downstream pathway activation is dependent the abundance of receptor associated TGF-β signaling repressors such as SMAD7, STRAP, YAP65, SMURF1, SMURF2, GADD34 and PP1. SMAD dependent signaling has been primarily associated with activation of SMAD2 or SMAD3, however it has now been shown that SMAD1 and SMAD5 can be activated by TGF-β. Once SMAD1, SMAD2, SMAD3 or SMAD5 are activated they are able to associate with SMAD4 to co-activate or co-repress transcription. Importantly, SMAD dependent signaling can also be repressed by complex association with other transcription factors, co-activators or co-repressors such the c-Ski or SnoN proto-oncogenes. The SMAD independent pathways are known to include ShcA, RHO, RAC/CDC42, RAS, TRAF6, TAK1, PI3K, PAR6, MAP3K1, DAXX and PP2A. Together, the balance of SMAD dependent signaling, SMAD independent signaling and the presence or absence of signaling repressors ultimately determines the response to TGF-β in vitro or in vivo.
